MNXR195249: reaction in the MetaNetX namespace

Reaction: ORF3 protein + Pvx = ORF3 protein-Pvx complex
Not balanced or not checked.
Compounds:
- ORF3 protein (MNXM1137526; sabiorkM:32326)
- Pvx (MNXM1137528; sabiorkM:32328)
- ORF3 protein-Pvx complex (MNXM1137527; sabiorkM:32327)
EC numbers: 3.4.22

The same reaction in each source database:
- SABIO-RK 15879: ORF3 protein + Pvx = ORF3 protein-Pvx complex
